Human IRE1-mediated unfolded protein respone
GO-CAM causal activity model. Organism: Homo sapiens.
Gene products: PDIA6

Activities:
1. protein-disulfide reductase activity, enabled by PDIA6 [PMID 16677074]
   part of: IRE1-mediated unfolded protein response [PMID 24508390]